Sdf2l1: innate immunity interactions
Curated in InnateDB. Organism: Mus musculus.

- Complex of 291 interactors (physical association; G3bp1 rna, Mug1 rna, Sepsecs rna, Kif24 rna, Rtn3 rna, Tmem210 rna, Bpifb5 rna, Bcas1 rna, Mamld1 rna, 4933411K16Rik rna, Mfge8 rna, Tead3 rna, Cope rna, P4htm rna, Dnttip1 rna, Rab11fip2 rna, Dnajc10 rna, Src rna, Fbxo28 rna, Fstl4 rna, Mrpl15 rna, Zc3h10 rna, Mob3b rna, Mt4 rna, Bdkrb1 rna, Hmox1 rna, 6030452D12Rik rna, Ubr3 rna, Ikbke rna, Ctnna1 rna, Dcaf7 rna, Kndc1 rna, Camk1g rna, Dcaf5 rna, Hira rna, Ranbp2 rna, Kpnb1 rna, Mink1 rna, BC025446 rna, 1700019G17Rik rna, Ddx17 rna, Taar9 rna, Pgf rna, Mapk8ip2 rna, Rps2 rna, Slc25a4 rna, Chid1 rna, Slc25a1 rna, Pycrl rna, Tmprss3 rna, Gm6460 rna, Draxin rna, Tnxb rna, Fus rna, Rangap1 rna, Stk17b rna, Gtpbp6 rna, Fgfr4 rna, Miox rna, 2310061C15Rik rna, Tnrc6c rna, Nlrc5 rna, Epn1 rna, Dlst rna, Neu1 rna, Asb13 rna, Rere rna, Luc7l2 rna, Srsf1 rna, Ccnc rna, Ebf4 rna, Chd4 rna, Mknk2 rna, Hadh rna, Scarf2 rna, 2310036O22Rik rna, Acsf2 rna, Cxcr4 rna, Ddi2 rna, Mtch2 rna, Zfp692 rna, Ifngr2 rna, March6 rna, Rundc3a rna, Snhg3 rna, Kpna2 rna, Sox15 rna, BC005537 rna, Hdac10 rna, Pcsk7 rna, Npm3 rna, Pfkl rna, Gabarap rna, Serpina10 rna, Ddx51 rna, Sdk2 rna, Csnk1g2 rna, Pi4ka rna, Rnf115 rna, Sumo3 rna, Gnpat rna, Masp2 rna, Tbrg4 rna, Vamp2 rna, Sdf2l1 rna, Alg9 rna, Cth rna, Parvg rna, Tssk5 rna, Sh3rf1 rna, Zranb2 rna, Sec24c rna, Recql5 rna, Psmd6 rna, Parl rna, Rsl24d1 rna, Rnf5 rna, Mdn1 rna, Rab4b rna, Rexo1 rna, Thumpd3 rna, Atp13a2 rna, Pou2af1 rna, Timm23 rna, Chd3 rna, Tmbim6 rna, Ifrd2 rna, Srsf5 rna, Gnas rna, Smg5 rna, Hnrnpab rna, Mal rna, Pex19 rna, Srpr rna, Rnf4 rna, Olfr1163 rna, Traf2 rna, Bap1 rna, Aspa rna, Shisa5 rna, Acaca rna, Ddx50 rna, Olfr684 rna, Rbx1 rna, Coq6 rna, Dtnb rna, Eif4g1 rna, Morc2a rna, Opn5 rna, Anapc2 rna, Lrrc33 rna, Rabggtb rna, Pdia6 rna, Tcf3 rna, Glt8d1 rna, Wdr61 rna, Inhbb rna, Adnp2 rna, Ilf3 rna, Ubp1 rna, Ranbp3 rna, R3hdm1 rna, Mcm7 rna, Xrn2 rna, Hiat1 rna, Mcm4 rna, Pa2g4 rna, P2rx4 rna, Dand5 rna, Slc29a1 rna, Elovl1 rna, Ccna2 rna, Rbm38 rna, Dtymk rna, Appbp2 rna, ORF61 rna, Mef2d rna, Mkrn1 rna, Tkt rna, Ddx49 rna, Dgkz rna, Amy1 rna, Nat10 rna, Ankzf1 rna, Cabin1 rna, Ptp4a2 rna, Lactb2 rna, Pml rna, Imp3 rna, Polr2d rna, Bst2 rna, Emd rna, 2010204K13Rik rna, D4Wsu53e rna, Lrrc71 rna, Rcl1 rna, Arhgap23 rna, Ahcy rna, Bhlhe40 rna, Cyb5r1 rna, Bag3 rna, Ivns1abp rna, Lphn1 rna, Ak2 rna, Spcs3 rna, Tug1 rna, Nedd8 rna, B4galt1 rna, Pitpnm2 rna, 2410001C21Rik rna, Actc1 rna, Rasal1 rna, Rnf123 rna, TDPOZ1 rna, 1300001I01Rik rna, Xrcc6bp1 rna, Rer1 rna, Cyb5b rna, Pcnp rna, Stmn1 rna, Nup62 rna, Gna11 rna, Ncapd2 rna, Dpp7 rna, Vipas39 rna, Arfgap1 rna, Cd72 rna, Mll2 rna, Klhdc2 rna, Mll3 rna, Rmnd1 rna, 2810008D09Rik rna, Wdr77 rna, Slc35c2 rna, Tlk2 rna, Pdcd6 rna, Irf3 rna, Rgl2 rna, Rrnad1 rna, Clk1 rna, BC005624 rna, Zcchc17 rna, Fermt3 rna, Dync1li1 rna, Ing4 rna, Ace rna, Mettl22 rna, Tef rna, Dnaja3 rna, Pafah1b3 rna, Pdcd11 rna, Atp2a1 rna, Sall1 rna, Ctsa rna, Atg4d rna, Rbm6 rna, Slc25a12 rna, Psmb7 rna, Dctn2 rna, Ino80 rna, Chtop rna, Fbxl3 rna, Bmi1 rna, Csnk1d rna, Arl1 rna, Clcn4-2 rna, Tuba3a rna, Oxct1 rna, Trim25 rna, Tbc1d23 rna, Pnp rna, Mbtd1 rna, Trim11 rna, Akt3 rna, Kif1c rna, Prpsap1 rna, Smap2 rna, Larp1 rna, Olfr456 rna, Supt4h1 rna, Spata2 rna, Uhrf1bp1l rna, Sae1 rna). rna immunoprecipitation, B cell, spleen, PMID 23553835